# PrpR - Shewanellaceae

Organism: Shewanellaceae
Source: RegPrecise 3
Regulator type: Transcription factor
Regulation mode: repressor
Genomes: Shewanella sp MR-4 (5 genes); Shewanella sp MR-7 (5 genes); Shewanella sp ANA-3 (5 genes); Shewanella oneidensis MR-1 (5 genes); Shewanella piezotolerans WP3 (5 genes); Shewanella denitrificans OS217 (5 genes); Shewanella frigidimarina NCIMB 400 (5 genes); Shewanella putrefaciens CN-32 (5 genes); Shewanella loihica PV-4 (6 genes); Shewanella baltica OS155 (6 genes); Shewanella amazonensis SB2B (5 genes); Shewanella sp W3-18-1 (6 genes); Shewanella woodyi ATCC 51908 (5 genes); Shewanella pealeana ATCC 700345 (5 genes); Shewanella sediminis HAW-EB3 (6 genes); Shewanella halifaxensis HAW-EB4 (5 genes)
Most common sites: ATTGTCGACAAT, ATTGTTGACAAT, TTTGTCGACAAT, ATTGTCGACAAC, ATTGTTGACCAT, ATTGTCGACAAA

Regulated gene orthologs, most conserved first:
- prpR (Propionate catabolism operon transcriptional regulator of GntR family): 16 of 16 genomes (Shewmr4_3628, Shewmr7_0316, Shewana3_3824, SO0346, swp_2427, Sden_1663, Sfri_1856, Sputcn32_3643, Shew_0280, Sbal_4046, Sama_3293, Sputw3181_3783, Swoo_2500, Spea_2323, Ssed_4175, Shal_1960)
- prpB (Methylisocitrate lyase (EC 4.1.3.30)): 16 of 16 genomes (Shewmr4_3629, Shewmr7_0315, Shewana3_3825, SO0345, swp_2428, Sden_1664, Sfri_1857, Sputcn32_3644, Shew_1820, Sbal_4047, Sama_3294, Sputw3181_3784, Swoo_2499, Spea_2322, Ssed_2111, Shal_1961)
- prpC (2-methylcitrate synthase (EC 2.3.3.5)): 16 of 16 genomes (Shewmr4_3630, Shewmr7_0314, Shewana3_3826, SO0344, swp_2429, Sden_1665, Sfri_1858, Sputcn32_3645, Shew_1821, Sbal_4048, Sama_3295, Sputw3181_3785, Swoo_2498, Spea_2321, Ssed_2112, Shal_1962)
- acnD (Aconitate hydratase, predicted 2-methylcitrate dehydratase FeS dependent (EC 4.2.1.79)): 16 of 16 genomes (Shewmr4_3631, Shewmr7_0313, Shewana3_3827, SO0343, swp_2430, Sden_1666, Sfri_1859, Sputcn32_3646, Shew_1822, Sbal_4049, Sama_3296, Sputw3181_3786, Swoo_2497, Spea_2320, Ssed_2113, Shal_1963)
- prpF (Aconitase accessory protein PrpF): 16 of 16 genomes (Shewmr4_3632, Shewmr7_0312, Shewana3_3828, SO0342, swp_2431, Sden_1667, Sfri_1860, Sputcn32_3647, Shew_1823, Sbal_4050, Sama_3297, Sputw3181_3787, Swoo_2496, Spea_2319, Ssed_2114, Shal_1964)
- prpB2 (Methylisocitrate lyase (EC 4.1.3.30)): 2 of 16 genomes (Sbal_4051, Sputw3181_3788)

Biological process: Methylcitrate utilization
Effector: 2-methylcitrate
Regulator family: GntR/Others
